Quantitative Phosphoproteomics Reveals SLP-76 Dependent Regulation of PAG and Src Family Kinases in T Cells
Quantitative Phosphoproteomics Reveals SLP-76 Dependent Regulation of PAG and Src Family Kinases in T Cells. Lulu Cao, et al. PLoS One. 2012;7(10):e46725. PMC3469622, F1

Established signaling cascades in activated T cells. Proteins identified in our quantitative phosphoproteomic analysis are highlighted in red and the detailed data regarding these proteins, their phosphorylation kinetics in both SLP-76 reconstituted and deficient Jurkat T cells upon TCR stimulation, were presented later in and .

Possible Homo sapiens genes, matched automatically to the figure's text: GRB2, LCK, CSK, ITK, CARMAL, BCL10, REL, FOS, JUN, CD4, CD28
